Tceb2: innate immunity interactions
Curated in InnateDB. Organism: Mus musculus.

Socs1 physically interacts with Tceb2 (physical interaction). coimmunoprecipitation, fibroblast, PMID 9869640; anti tag coimmunoprecipitation, kidney cell line, PMID 15601820; pull down, PMID 9869640
Tceb2 physically interacts with Socs3 (physical interaction). coimmunoprecipitation, fibroblast, PMID 9869640; coimmunoprecipitation, macrophage, ascites, PMID 15601820; pull down, PMID 9869640; pull down, PMID 18590740
Tceb2 physically interacts with Vhl (physical interaction). coimmunoprecipitation, macrophage, ascites, PMID 15601820